Organism: Rattus norvegicus
Source: PhosphoSitePlus regulatory sites

Modified sites with a known effect (3):
- S71 phosphorylation: KPSEKPVsPKSGTLK | function: molecular association, regulation; protein conformation | protein binding: 14-3-3 beta (induced); NEDD4 iso2 (induced) | note: Regulates ENaC activity | PMID 31566435
- S516 phosphorylation: RKPERKPsDEEFAVR | domain RhoGEF67_u2 | function: molecular association, regulation; intracellular localization | process: cytoskeletal reorganization | protein binding: 14-3-3 beta (induced); CDC42 iso1 (induced); RAC1 (induced) | PMID 15513924; 18160719; 18184567
- T526 phosphorylation: EFAVRKStAALEEDA | domain RhoGEF67_u2 | function: molecular association, regulation; intracellular localization | process: cytoskeletal reorganization | protein binding: 14-3-3 beta (induced) | note: binding to 14-3-3 beta requires protein dimerization; translocated to Focal complexes | PMID 15513924; 18160719

Protein: Arhgef7 (Rho guanine nucleotide exchange factor 7)
Protein type: GEF; GEF, Rac/Rho; Motility/polarity/chemotaxis
UniProt: O55043
